MNXR137159: Gly-Leu ABC transporters

Reaction: glycyl-L-leucine [side 1] + H(+) [side 1] + ADP [side 1] + phosphate [side 1] = glycyl-L-leucine [side 2] + ATP [side 1] + H2O [side 1]
Mass and charge balanced. Transport between compartments.
Compounds:
- glycyl-L-leucine (MNXM126241; chebi:143163), C8H16N2O3, charge 0, SMILES CC(C)C[C@H](NC(=O)C[NH3+])C(=O)[O-]
- H(+) (MNXM1; mnx:PROTON), H, charge 1, SMILES [H+]
- ADP (MNXM40333; chebi:456216), C10H12N5O10P2, charge -3, SMILES NC1=NC=NC2=C1N=CN2[C@@H]1O[C@H](COP(=O)([O-])OP(=O)([O-])[O-])[C@@H](O)[C@H]1O
- phosphate (MNXM9; chebi:43474), HO4P, charge -2, SMILES [H]OP(=O)([O-])[O-]
- ATP (MNXM3; chebi:30616), C10H12N5O13P3, charge -4, SMILES NC1=NC=NC2=C1N=CN2[C@@H]1O[C@H](COP(=O)([O-])OP(=O)([O-])OP(=O)([O-])[O-])[C@@H](O)[C@H]1O
- H2O (WATER; mnx:WATER), H2O, charge 0, SMILES [H]O[H]
EC numbers: 3.6.3.23 (Transferred entry: 7.4.2.6); 3.A.1.5.-

The same reaction in each source database:
- ModelSEED rxn12849 (Gly-Leu ABC transporters): H2O [inside] + ATP [inside] + Gly-Leu [outside] = ADP [inside] + Phosphate [inside] + H+ [inside] + Gly-Leu [inside]
- ModelSEED rxn18639 (oligopeptide-transporting ATPase; 3.6.3.23-RXN.ce.metaexp.CPD-12312_CPD-12312; ATP phosphohydrolase (oligopeptide-importing); oligopeptide permease): H2O [inside] + ATP [inside] + Glycyl-leucine [outside] = ADP [inside] + Phosphate [inside] + H+ [inside] + Glycyl-leucine [inside]
